Gpm6a (MGI:MGI:107671)
GO-CAM causal activity model. Organism: Mus musculus.

Annotated activities:
- Gpm6a acts causally upstream of or within response to bacterium [expression pattern: PMID 23012479]